# LGR5-RSPO2 complex

Organism: Homo sapiens
Source: CORUM
Cell line: HEK293 cells
Purification: coimmunoprecipitation
Reference: PMID 21693646

R-spondins (RSPOs) are a group of secreted proteins that enhance Wnt/beta-catenin signaling and have pleiotropic functions in development and stem cell growth. RSPO1-4 can bind to LGR4 and LGR5 with RSPO2 having the highest affinity to both receptors (PMID: 21693646).

Subunits (2):
- LGR5 (leucine rich repeat containing G protein-coupled receptor 5): Leucine-rich repeat-containing G-protein coupled receptor 5
- RSPO2 (R-spondin 2): R-spondin-2

Functions: G protein-coupled receptor signaling pathway; Wnt signaling pathway
